Organism: Afipia carboxidovorans (strain ATCC 49405 / DSM 1227 / KCTC 32145 / OM5) (Oligotropha carboxidovorans)

Sub-pathway: hydrogen sulfide from sulfite (NADPH route)
Step 1 of 1: Sulfite reductase [NADPH] hemoprotein beta-component, gene cysI (OCAR_4548), UniProt B6JCW3, EC 1.8.1.2
  hydrogen sulfide + 3 NADP(+) + 3 H2O = sulfite + 3 NADPH + 4 H(+) [RHEA:13801]
  Cofactors: siroheme, [4Fe-4S] cluster
  Function: Component of the sulfite reductase complex that catalyzes the 6-electron reduction of sulfite to sulfide. This is one of several activities required for the biosynthesis of L-cysteine from sulfate.
  Evidence for the pathway: by sequence model

Pathway: hydrogen sulfide biosynthesis (sulfur metabolism) in Afipia carboxidovorans (strain ATCC 49405 / DSM 1227 / KCTC 32145 / OM5) (Oligotropha carboxidovorans).
